Data on one enzyme class from the literature (BRENDA) (part 15 of 22)
Reaction: raffinose + H2O = beta-D-fructofuranose + 6-O alpha-D-galactopyranosyl-alpha-D-glucopyranose

Molecular weight (continued):
- 43000 Da (x * 66000 + x * 43000 + x * 40000, SDS-PAGE); Woodfordia fruticosa [Weersaooriya 2002]
- 430000 Da; Aureobasidium pullulans [Nadeem 2015]
- 430000 Da (TSK Super SW3000 column HPLC); Aureobasidium pullulans [Yoshikawa 2007]
- 44298 Da (1 * 47000, SDS-PAGE, 1 * 44298, MALDI TOF-MS); Thermotoga neapolitana [Dipasquale 2009]
- 45000 Da (SDS-PAGE); Mangifera indica [Li 2017b]
- 45000 Da (x * 22000 and x * 45000, acid invertase, x * 30000, alkaline invertase, SDS-PAGE); Pisum sativum [Kim 2010]
- 450000 Da (gel filtration); Lilium auratum [Singh 1984]
- 456000 Da (neutral invertase, gel filtration); Daucus carota [Lee 1996]
- 46000 Da (deglycosylated invertase INVB, SDS-PAGE); Zymomonas mobilis [Perez de los Santos 2016]
- 46000 Da (native invertase INVB, SDS-PAGE); Zymomonas mobilis [Perez de los Santos 2016]
- 46700 Da (1 * 46700 + 1 * 26900, SDS-PAGE); Aspergillus terreus [Giraldo 2014]
- 47000 Da; Thermotoga neapolitana, Zymomonas mobilis [Lincoln 2017, Nadeem 2015]
- 47000 Da (2 * 47000, SDS-PAGE); Aspergillus niger, Rhodotorula glutinis [Rubio 1995, Rubio 2002]
- 47000 Da (gel filtration and PAGE); Thermotoga neapolitana [Dipasquale 2009]
- 48000 Da (invertase INVB expressed in Pichia pastoris under the control of the strong AOX1 promoter, SDS-PAGE); Zymomonas mobilis [Perez de los Santos 2016]
- 48500 Da (non-denaturing PAGE); Raphanus sativus [Faye 1981]
- 50000 Da (4 * 50000, isozymes SAI and CWI, SDS-PAGE); Malus domestica [Pan 2005a]
- 504000 Da (alkaline invertase, gel filtration); Daucus carota [Lee 1996]
- 51000 Da (SDS-PAGE); Zymomonas mobilis [Chaouachi 2008]
- 52000 Da; Carica papaya [Lopez 1988]
- 53000 Da (x * 53000, SDS-PAGE); Triticum aestivum [Krishnan 1985]
- 53800 Da (mature protein after removal of the signal peptide, calculated from sequence); Bombyx mori [Guo 2018]
- 54870 Da (x * 55000, SDS-PAGE, x * 54870, MALDI-MS); uncultured bacterium [Du 2010]
- 55000 Da (x * 55000, SDS-PAGE, x * 54870, MALDI-MS); uncultured bacterium [Du 2010]
- 56000 Da; Kluyveromyces marxianus [Nadeem 2015]
- 57000 Da (8 * 57000, neutral invertase, SDS-PAGE); Daucus carota [Lee 1996]
- 57000 Da (deglycosylated invertase INVA, SDS-PAGE); Zymomonas mobilis [Perez de los Santos 2016]
- 57000 Da (gel filtration); Azotobacter chroococcum, Bombyx mori [De la Vega 1991, Guo 2018]
- 57000 Da (native invertase INVA, SDS-PAGE); Zymomonas mobilis [Perez de los Santos 2016]
- 58000 Da; Limosilactobacillus reuteri [Lincoln 2017]
- 58000 Da (4 * 58000, SDS-PAGE); Glycine max [Chen 1992]
- 58000 Da (gel filtration); Zymomonas mobilis [Ait-Abdelkader 2000]
- 58000 Da (x * 58000, SDS-PAGE); Helianthus tuberosus [Goupil 1988]
- 585000 Da (8 * 585000, calculated from amino acid sequence); Saccharomyces cerevisiae [Sainz-Polo 2013]
- 58788 Da (x * 58788, MALDI-TOF of deglycosylated isoforms EINV1-EINV4. x * 104000, MALDI-TOF of isoforms EINV1, EINV3, EINV4. x * 101000, MALDI-TOF of isoform EINV2); Saccharomyces cerevisiae [Andjelkovic 2012]
- 59000 Da (1 * 59000, SDS-PAGE); Azotobacter chroococcum [De la Vega 1991]
- 59000 Da (invertase I, gel filtration); Avena sativa [Pressey 1980]
- 59156 Da (x * 59156, calculated for recombinant protein. x * 60000, SDS-PAGE); Bifidobacterium longum [Bujacz 2011]
- 59792 Da (mature enzyme without signal peptide, calculated from sequence); Elsholtzia haichowensis [Liu 2015]
- 60000 Da; Arthrobacter globiformis, Bifidobacterium breve [Lincoln 2017]
- 60000 Da (4 * 60000, isozyme IT I, SDS-PAGE); Phyllostachys edulis [Liu 2006]
- 60000 Da (SDS-PAGE); Aspergillus japonicus [Wang 2006]
- 60000 Da (enzyme expressed in Escherichia coli, SDS-PAGE); Saccharomyces cerevisiae [Sun 2016]
- 60000 Da (gel filtration); Citrus sinensis [Schaffer 1986]
- 60000 Da (native PAGE, SDS-PAGE produced only fragments of 46.3, 27.7, 18.6, and 16.8 kDa, in red fruits additionally a 44 kDa fragment, and a 35 kDa fragment shown to be produced by in planta proteolysis of invertase); Solanum lycopersicum [Reca 2008]
- 60000 Da (x * 59156, calculated for recombinant protein. x * 60000, SDS-PAGE); Bifidobacterium longum [Bujacz 2011]
- 60000 Da (x * 60000, native enzyme, SDS-PAGE); Arthrobacter globiformis [Win 2004]
- 60000 Da (x * 60000, recombinant His-tagged enzyme, SDS-PAGE); Bifidobacterium animalis subsp. lactis [Janer 2004]
- 60300 Da (x * 66000, SDS-PAGE, x * 60300, MALDI TOF-MS); Bifidobacterium adolescentis [Omori 2010]
- 60566 Da (x * 60566, calculated from amino acid sequence); Solanum lycopersicum [Tauzin 2014]
- 60700 Da (x * 60700, purified deglycosylated protein, SDS-PAGE); Saccharomyces cerevisiae [Wang 2013a]
- 62000 Da (F-form, non-denaturing PAGE); Cyberlindnera jadinii [Belcarz 2002a]
- 62000 Da (x * 62000, SDS-PAGE); Portulaca oleracea [Abdou 2004]
- 62500 Da (1 * 62500, F-form, SDS-PAGE); Cyberlindnera jadinii [Belcarz 2002a]
- 62500 Da (calculated from sequence); Elsholtzia haichowensis [Liu 2015]
- 63000 Da (x * 63000, SDS-PAGE); Nicotiana tabacum [Weil 1990]
- 63000-70000 Da; Meyerozyma guilliermondii [Nadeem 2015]
- 63450 calculated from DNA sequence; Oryza sativa [Jia 2008]
- 63900 Da (x * 63900, calculated from amino acid sequence); Metarhizium robertsii [Liao 2013]
- 64000 Da (2 * 64000, SDS-PAGE); Prunus persica [Moriguchi 1991]
- 64000 Da (invertase I, gel filtration); Hordeum vulgare [Obenland 1993]
- 64000 Da (x * 64000, SDS-PAGE); Solanum lycopersicum [Li 2012]
- 64200 Da (x * 64200, isoform Cwinv-1, calculated from amino acid sequence); Agave tequilana [Cortes-Romero 2012]
- 65000 Da (SDS-PAGE); Fusarium solani [Bhatti 2006]
- 65000 Da (x * 65000, MALDI-TOF mass spectrometry); uncultured bacterium [Du 2013]
- 65000 Da (x * 65000, SDS-PAGE); uncultured bacterium [Du 2013]
- 66000 Da (2 * 66000, SDS-PAGE); Aspergillus ochraceus [Ghosh 2001]
- 66000 Da (after treatment with PNGase F representing the unglydosylated enzyme, thus N-linked oligosaccharides appear to represent about 60% (the other part) of the total protein mass); Phaffia rhodozyma [Linde 2009]
- 66000 Da (gel filtration); Oryza sativa [Fu 2003]
- 66000 Da (isoenzyme AIV I, gel filtration); Pyrus pyrifolia [Hashizume 2003]
- 66000 Da (neutral invertase, gel filtration); Saccharum officinarum [del Rosario 1977]
- 66000 Da (x * 66000 + x * 43000 + x * 40000, SDS-PAGE); Woodfordia fruticosa [Weersaooriya 2002]
- 66000 Da (x * 66000, SDS-PAGE, x * 60300, MALDI TOF-MS); Bifidobacterium adolescentis [Omori 2010]
- 66700 Da (x * 66700, calculated from amino acid sequence); uncultured bacterium [Du 2013]
- 67000 Da; Aspergillus flavus [Nadeem 2015]
- 67000 Da (1 * 67000, isozyme IT II, SDS-PAGE); Phyllostachys edulis [Liu 2006]
- 67000 Da (6xHis-tagged enzyme INVA, 57 kDa from INVA, SDS-PAGE); Zymomonas mobilis [Vallejo-Becerra 2008]
- 67500 Da (2 * 67500, gel filtration); Aspergillus ochraceus [Guimaraes 2007]
- 68000 Da (1 * 68000, recombinant His-tagged enzyme); Ipomoea batatas [Huang 2003]
- 68000 Da (invertase INVA expressed in Pichia pastoris under the control of the strong AOX1 promoter, SDS-PAGE); Zymomonas mobilis [Perez de los Santos 2016]
- 68000 Da (isozyme IT II, gel filtration); Phyllostachys edulis [Liu 2006]
- 68200 Da (1 * 77500, recombinant His-tagged isozyme betafruct2, SDS-PAGE, 1 * 68200, deglycosylated recombinant His-tagged isozyme betafruct2, SDS-PAGE); Bambusa oldhamii [Hsieh 2006]
- 68200 Da (1 * 77500, recombinant His-tagged isozyme betafruct3, SDS-PAGE, 1 * 68200, deglycosylated recombinant His-tagged isozyme betafruct3, SDS-PAGE); Bambusa oldhamii [Hsieh 2006]
- 69000 Da (x * 69000, SDS-PAGE); Pisum sativum [Kim 2011]
- 69114 Da (x * 69114, mass spectrometry); Solanum lycopersicum [Tauzin 2014]
- 70000 Da (1 * 70000, SDS-PAGE); Bifidobacterium longum subsp. infantis [Warchol 2002]
- 70000 Da (x * 70000, SDS-PAGE); Corynebacterium murisepticum [Nadkarni 1993]
- 70000 Da (x * 70000, calculated from amino acid sequence); Solanum tuberosum [Kumari 2013]
- 70000 Da (x * 70000, deglycosylated protein, SDS-PAGE); Solanum lycopersicum [Tauzin 2014]
- 70100 Da (recombinant His-tagged isozyme betafruct2, gel filtration); Bambusa oldhamii [Hsieh 2006]
- 70400 Da (x * 70400, isoform Vinv-1, calculated from amino acid sequence); Agave tequilana [Cortes-Romero 2012]
- 71000 Da (theoretical from nanoLC-chip-MS/MS analysis); Vitis vinifera [Jegou 2009]
- 71500 Da (x * 71500, isoform VINV3, calculated from amino acid sequence); Manihot esculenta [Yao 2014]
- 72000 Da (gel filtration); Ipomoea batatas, Bifidobacterium longum subsp. infantis [Huang 2003, Warchol 2002]
- 72600 Da (recombinant His-tagged isozyme betafruct3, gel filtration); Bambusa oldhamii [Hsieh 2006]
- 73000 Da (1 * 73000, SDS-PAGE); Nicotiana tabacum [Nakamura 1988]
- 73000 Da (x * 73000, mass spectrometry); Schwanniomyces occidentalis [Polo 2009]
- 73300 Da (x * 73300, isoform VINV1, calculated from amino acid sequence); Manihot esculenta [Yao 2014]
- 73500 Da (x * 73500, isoform VINV2, calculated from amino acid sequence); Manihot esculenta [Yao 2014]
- 74000 Da; Bifidobacterium adolescentis, Bifidobacterium breve [Nadeem 2015]
- 74000 Da (gel filtration); Tropaeolum majus [Isla 1988]
- 74800 Da (gel filtration); Aspergillus terreus [Giraldo 2014]
- 75000 Da (SDS-PAGE); Aspergillus niger [Goosen 2007]
- 750000 Da (gel filtration); Lilium longiflorum [Miller 1994]
- 750800 Da (SDS-PAGE); Elsholtzia haichowensis [Liu 2015]
- 75760 Da (pH 9.4, monomeric enzyme form, gel filtration); Saccharomyces cerevisiae [Williams 1985]
- 76000 Da (gel filtration); Nicotiana tabacum [Nakamura 1988]
- 76000-78000 Da; Schwanniomyces occidentalis [Nadeem 2015]
- 76200 Da (gel filtration chromatography); Bambusa oldhamii [Chen 2009]
- 77500 Da (1 * 77500, recombinant His-tagged isozyme betafruct2, SDS-PAGE, 1 * 68200, deglycosylated recombinant His-tagged isozyme betafruct2, SDS-PAGE); Bambusa oldhamii [Hsieh 2006]
- 77500 Da (1 * 77500, recombinant His-tagged isozyme betafruct3, SDS-PAGE, 1 * 68200, deglycosylated recombinant His-tagged isozyme betafruct3, SDS-PAGE); Bambusa oldhamii [Hsieh 2006]
- 78000 Da (2 * 78000, S-invertase, SDS-PAGE); Aspergillus nidulans [Chen 1996]
- 78000 Da (chimeric fusion enzyme INVA-CBD, 57 kDa from INVA, SDS-PAGE); Zymomonas mobilis [Vallejo-Becerra 2008]
- 78000 Da (gel filtration); Ricinus communis [Prado 1985]
- 79000 Da (2 * 79000, SDS-PAGE); Aspergillus ochraceus [Guimaraes 2007]
- 79000 Da (x * 79000, glycoprotein, SDS-PAGE); Solanum lycopersicum [Tauzin 2014]
- 80000 Da; Penicillium janczewskii [Nadeem 2015]
- 80000 Da (1 * 80000, isoenzyme AIV I, SDS-PAGE); Pyrus pyrifolia [Hashizume 2003]
- 82500 Da (2 * 82500, gel filtration); Schwanniomyces occidentalis [Alvaro-Benito 2007]
- 84000 Da; Rhodotorula glutinis, Trametes sanguinea [Nadeem 2015]
- 84000 Da (gel filtration); Aspergillus ficuum, Trametes sanguinea [Ettalibi 1987, Quiroga 1995]
- 84000 Da (x * 84000, isoenzyme P-2, SDS-PAGE); Fusarium oxysporum [Nishizawa 1980]
- 84300 Da (estimated from amino acid sequence); Uromyces viciae-fabae [Voegele 2006]
- 85000 Da (2 * 85000, SDS-PAGE); Schwanniomyces occidentalis [Alvaro-Benito 2007]
- 85000 Da (enzyme expressed in Pichia pastoris, SDS-PAGE); Saccharomyces cerevisiae [Sun 2016]
- 89100 Da (gel filtration); Nicotiana glauca [Rojo 1998]
- 90000 Da (SDS-PAGE); Elsholtzia haichowensis [Xu 2015]
- 92000 Da; Corynebacterium glutamicum [Lincoln 2017]
- 92000 Da (gel filtration); Corynebacterium glutamicum [Yamamoto 1986]
- 94000 Da (F-invertase, non-denaturing PAGE); Aspergillus nidulans [Chen 1996]
- 95000 Da (gel filtration); Aspergillus niger [Rubio 1995]
- 95500 Da; Saccharomyces cerevisiae [Nadeem 2015]

pH optimum:
- the isozymes with different subcellular localization show different pH optima; Vicia faba, Hordeum vulgare, Zea mays, Nicotiana tabacum, Solanum lycopersicum, Oxybasis rubra [Roitsch 2004]
- 2; Saccharum officinarum [Hussain 2009]
- 2-5.5; Kluyveromyces marxianus [Nadeem 2015]
- 2.6; Fusarium solani [Bhatti 2006]
- 3 (invertase 1); Aspergillus terreus [de Almeida 2018a, de Almeida 2018b]
- 3 (recombinant His-tagged isozyme betafruct2); Bambusa oldhamii [Hsieh 2006]
- 3-6 (enzyme immobilized on bead DEAHP-cellulose); Saccharomyces cerevisiae [Hradil 1981a]
- 3.5 (and a second optimum at pH 5.5); Ricinus communis [Prado 1985]
- 3.5 (invertase IIb); Vitis vinifera [Ishikawa 1989]
- 3.5-5 (extracellular and intracellular enzyme); Saccharomyces cerevisiae [Goldstein 1975]
- 3.5-5 (isoforms EINV1, EIV2, EINV3, EINV4); Saccharomyces cerevisiae [Andjelkovic 2010]
- 3.5-5.5 (intracellular and extracellular enzyme); Saccharomyces cerevisiae [Gascon 1968b]
- 3.5-7.5 (about 70% of maximal activity, pH 7.5: about 50% of maximal activity); Aspergillus japonicus [Duan 1993]
- 3.8; Nicotiana glauca [Rojo 1998]
- 3.85; Trametes sanguinea [Nadeem 2015]
- 3.9; Trametes sanguinea [Quiroga 1995]
- 3.9-4.5; Schwanniomyces occidentalis [Nadeem 2015]
- 4; Athelia rolfsii, Nicotiana tabacum, Saccharomyces cerevisiae, Schizosaccharomyces pombe, Pisum sativum, Elsholtzia haichowensis, Mangifera indica, Rhodotorula mucilaginosa [Sato 1976, Nakamura 1988, Zarate 1996, Mirzarakhmetova 2006, Kim 2011, Liu 2015, Li 2017b, Barbosa 2018]
- 4 (acid invertase isozyme IT II); Phyllostachys edulis [Liu 2006]
- 4 (extracellular enzyme); Saccharomyces cerevisiae [Chu 1985]
- 4 (invertase 1); Lilium auratum [Singh 1984]
- 4-4.5 (both extracellular and intracellular enzyme); Paecilomyces variotii [Giraldo 2012]
- 4-5 (recombinant His-tagged isozyme betafruct3); Bambusa oldhamii [Hsieh 2006]
- 4-5.5; Penicillium janczewskii [Nadeem 2015]
- 4-6 (the relative activity slightly increases with the increase in pH value from 4.0 up to 6.0, and thereafter it declines rapidly); Saccharomyces cerevisiae [Khandekar 2014]
- 4-7 (broad); Woodfordia fruticosa [Weersaooriya 2002]
- 4-7 (pH 4.0: about 60% of maximal activity, pH 7.0: about 25% of maximal activity); Aspergillus niger [Rubio 1995]
- 4.3 (invertase I); Avena sativa [Pressey 1980]
- 4.4; Aspergillus niger [Nadeem 2015]
- 4.4 (S-form and F-form of invertase); Cyberlindnera jadinii [Belcarz 2002a]
- 4.5; Carica papaya, Citrus sinensis, Cyberlindnera jadinii, Kluyveromyces marxianus, Rhodotorula glutinis, Aspergillus ochraceus, Solanum lycopersicum, uncultured bacterium, Saccharomyces cerevisiae, Aspergillus phoenicis [Lopez 1988, Schaffer 1986, Iizuka 1974, Workman 1983, Rubio 2002, Guimaraes 2007, Tauzin 2014, Du 2013, Barbosa 2018, Nadeem 2015]
- 4.5 (free enzyme and enzyme embedded within a polyacrylamide gel); Solanum lycopersicum [Nakagawa 1975]
- 4.5 (heterologous invertase); Saccharomyces cerevisiae [Zarate 1996]
- 4.5 (hydrolysis of sucrose); Solanum lycopersicum [Nakagawa 1971]
- 4.5 (invertase Ib and IIa); Vitis vinifera [Ishikawa 1989]
- 4.5 (invertase P-1); Fusarium oxysporum [Nishizawa 1980]
- 4.5 (pH-optimum); Pyrus pyrifolia [Hashizume 2003]
- 4.5 (soluble enzyme); Triticum aestivum [Krishnan 1985]
- 4.5-5; Elsholtzia haichowensis [Xu 2015]
- 4.5-5.5; Aspergillus fumigatus [De Rezende 1999]

Enzyme: EC 3.2.1.26: beta-fructofuranosidase.

References:
[Duan 1993] Duan, K.J.; Sheu, D.C.; Chen, J.S. Purification and characterization of beta-fructofuranosidase from Aspergillus japonicus TIT-KJ1 (1993), Biosci. Biotechnol. Biochem., 57, 1811-1815.
[Goldstein 1975] Goldstein, A.; Lampen, J.O. beta-D-Fructofuranoside fructohydrolase from yeast (1975), Methods Enzymol., 42C, 504-511.
[Lopez 1988] Lopez, M.E.; Vattuone, M.A.; Sampietro, A.R. Partial purification and properties of invertase from Carica papaya fruits (1988), Phytochemistry, 27, 3077-3081.
[Gascon 1968b] Gascon, S.; Neumann, N.P.; Lampen, J.O. Comparative study of the properties of the purified internal and external invertases from yeast (1968), J. Biol. Chem., 243, 1573-1577.
[Ishikawa 1989] Ishikawa, N.; Nakagawa, H.; Ogura, N. Isoforms of invertase in grape berries (1989), Agric. Biol. Chem., 53, 837-838.
[Nakagawa 1971] Nakagawa, H.; Kawasaki, Y.; Ogura, N.; Takehana, H. Purification and some properties of two types of beta-fructofuranosidase from tomato fruit (1971), Agric. Biol. Chem., 36, 18-26.
[Goupil 1988] Goupil, P.; Croisille, Y.; Croisille, F.; Ledoigt, G. Jerusalem artichoke invertases - immunocharacterization of a soluble form and its putative precursor (1988), Plant Sci., 54, 45-54.
[Ettalibi 1987] Ettalibi, M.; Baratti, J.C. Purification, properties and comparison of invertase, exoinulinase and endoinulinase of Aspergillus ficuum (1987), Appl. Microbiol. Biotechnol., 26, 13-20.
[Schaffer 1986] Schaffer, A.A. Invertases in young and mature leaves of Citrus sinensis (1986), Phytochemistry, 25, 2275-2277.
[Williams 1985] Williams, R.S.; Trumbly, R.J.; MacColl, R.; Trimble, R.B.; Maley, F. Comparative properties of amplified external and internal invertase from the yeast SUC2 gene (1985), J. Biol. Chem., 260, 13334-13341.
[Chu 1985] Chu, F.K.; Takase, K.; Guarino, D.; Maley, F. Diverse properties of external and internal forms of yeast invertase derived from the same gene (1985), Biochemistry, 24, 6125-6132.
[Krishnan 1985] Krishnan, H.B.; Blanchette, J.T.; Okita, T.W. Wheat invertases. Characterization of cell wall-bound and soluble forms (1985), Plant Physiol., 78, 241-245.
[Singh 1984] Singh, M.B.; Knox, R.B. Invertases of lilium pollen. Characterization and activity during in vitro germination (1984), Plant Physiol., 74, 510-515.
[Hradil 1981a] Hradil, J.; Svec, F. Inversion of sucrose with beta-D-fructofuranosidase (invertase) immobilized on bead DEAHP-cellulose: batch process (1981), Enzyme Microb. Technol., 3, 331-335.
[Nishizawa 1980] Nishizawa, M.; Maruyama, Y.; Nakamura, M. Purification and characterization of invertase isoenzymes from Fusarium oxysporum (1980), Agric. Biol. Chem., 44, 489-498.
[del Rosario 1977] del Rosario, E.J.; Santisopasri, V. Characterization and inhibition of invertases in sugar cane juice (1977), Phytochemistry, 16, 443-445.
[Sato 1976] Sato, M.; Kaji, A. An acid- and heat-stable beta-fructofuranosidase from Corticium rolfsii (1976), Agric. Biol. Chem., 40, 2107-2108.
[Nakagawa 1975] Nakagawa, H.; Arao, T.; Matsuzawa, T.; Ito, S.; Ogura, N.; Takehana, H. Comparison of the properties of tomato beta-fructofuranosidase embedded within a polyacrylamide gel and adsorbed on CM-cellulose (1975), Agric. Biol. Chem., 39, 1-5.
[Iizuka 1974] Iizuka, M.; Tsuji, Y.; Yamamoto, T. Some physocochemical properties of invertase of Candida utilis (1974), Agric. Biol. Chem., 38, 213-215.
[Nakamura 1988] Nakamura, M.; Hagimori, M.; Matsumoto, T. Purification and characterization of acid invertase from cultured tobacco cells (1988), Agric. Biol. Chem., 52, 3157-3158.
[Isla 1988] Isla, M.I.; Vattuone, M.A.; Gutierrez, M.I.; Sampietro, A.R. Acid invertase from Tropaeolum leaves (1988), Phytochemistry, 27, 1993-1998.
[Yamamoto 1986] Yamamoto, K.; Kitamoto, Y.; Ohata, N.; Isshiki, S.; Ichikawa, Y. Purification and properties of invertase from a glutamate-producing bacterium (1986), J. Ferment. Technol., 64, 285-291.
[Prado 1985] Prado, F.E.; Vattuone, M.A.; Fleischmacher, O.L.; Sampietro, A.R. Purification and characterization of Ricinus communis invertase (1985), J. Biol. Chem., 260, 4952-4957.
[Workman 1983] Workman, W.E.; Day, D.F. Purification and properties of the beta-fructofuranosidase from Kluyveromyces fragilis (1983), FEBS Lett., 160, 16-20.
[Faye 1981] Faye, L.; Berjonneau, C.; Rollin, P. Studies on beta-fructosidase from radish seedlings. I. Purification and partial characterization (1981), Plant Sci. Lett., 22, 77-87.
[Pressey 1980] Pressey, R.; Avants, J.K. Invertases in oat seedlings (1980), Plant Physiol., 65, 135-140.
[Chen 1996] Chen, J.; Saxton, J.; Hemming, F.W.; Peberdy, J.F. Purification and partial characterization of the high and low molecular weight (S- and F-form) of invertase secreted by Aspergillus nidulans (1996), Biochim. Biophys. Acta, 1296, 207-218.
[Quiroga 1995] Quiroga, E.N.; Vattuone, M.A.; Sampietro, A.R. Purification and characterization of the invertase from Pycnoporus sanguineus (1995), Biochim. Biophys. Acta, 1251, 75-80.
[Lee 1996] Lee, H.S.; Sturm, A. Purification and characterization of neutral and alkaline invertase from carrot (1996), Plant Physiol., 112, 1513-1522.
[Moriguchi 1991] Moriguchi, T.; Sanada, T.; Yamaki, S. Properties of acid invertase purified from peach fruits (1991), Phytochemistry, 30, 95-97.
[Weil 1990] Weil, M.; Rausch, T. Cell wall invertase in tobacco crown gall cells. Enzyme properties and regulation by auxin (1990), Plant Physiol., 94, 1575-1581.
[Obenland 1993] Obenland, D.M.; Simmen, U.; Boller, T.; Wiemken, A. Purification and characterization of three soluble invertases from barley (Hordeum vulgare L.) leaves (1993), Plant Physiol., 101, 1331-1339.
[Miller 1994] Miller, W.B.; Ranwala, A.P. Characterization and localization of three soluble invertase forms from Lilium longiflorum flower buds (1994), Physiol. Plant., 92, 247-253.
[Rojo 1998] Rojo, H.P.; Quiroga, E.N.; Vattuone, M.A.; Sampietro, A.R. Nicotiana glauca invertase: characterization and effects of endogenous alkaloids (1998), Phytochemistry, 49, 965-969.
[Chen 1992] Chen, J.Q.; Black, C.C. Biochemical and immunological properties of alkaline invertase isolated from sprouting soybean hypocotyls (1992), Arch. Biochem. Biophys., 295, 61-69.
[De la Vega 1991] De la Vega, M.G.; Cejudo, F.J.; Paneque, A. Purification and properties of an extracellular invertase from Azotobacter chroococcum (1991), Enzyme Microb. Technol., 13, 267-271.
[Zarate 1996] Zarate, V.; Belda, F. Characterization of the heterologous invertase produced by Schizosaccharomyces cerevisiae (1996), J. Appl. Bacteriol., 80, 45-52.
[Nadkarni 1993] Nadkarni, M.A.; Pandey, V.N.; Pradhan, D.S. An invertase with unusual properties secreted by sucrose-grown cells of Corynebacterium murisepticum (1993), Indian J. Biochem. Biophys., 30, 156-159.
[Rubio 1995] Rubio, M.C.; Maldonado, M.C. Purification and characterization of invertase from Aspergillus niger (1995), Curr. Microbiol., 31, 80-83.
[De Rezende 1999] De Rezende, S.T.; Felix, C.R. Production and characterization of raffinose-hydrolysing and invertase activities of Aspergillus fumigatus (1999), Folia Microbiol. (Praha), 44, 191-195.
[Belcarz 2002a] Belcarz, A.; Ginalska, G.; Lobarzewski, J.; Penel, C. The novel non-glycosylated invertase from Candida utilis (the properties and the conditions of production and purification) (2002), Biochim. Biophys. Acta, 1594, 40-53.
[Ait-Abdelkader 2000] Ait-Abdelkader, N.; De Caro, A.; Guzzo, J.; Michel, G.P.F.; Baratti, J.C. The intracellular sucrase (SacA) of Zymomonas mobilis is not involved in sucrose assimilation (2000), Biotechnol. Lett., 22, 461-467.
[Fu 2003] Fu, R.H.; Wang, Y.L.; Sung, H.Y. Cloning, characterization and functional expression of a new beta-D-fructofuranosidase (Osbetafruct2) cDNA from Oryza sativa (2003), Biotechnol. Lett., 25, 455-459.
[Ghosh 2001] Ghosh, K.; Dhar, A.; Samanta, T.B. Purification and characterization of an invertase produced by Aspergillus ochraceus TS (2001), Indian J. Biochem. Biophys., 38, 180-185.
[Weersaooriya 2002] Weersaooriya, M.K.B.; Yatawara, H.P. Purification and properties of invertase from the flowers of Woodfordia fruticosa (2002), Indian J. Biochem. Biophys., 39, 347-350.
[Huang 2003] Huang, W.C.; Wang, A.Y.; Wang, L.T.; Sung, H.Y. Expression and characterization of sweet potato invertase in Pichia pastoris (2003), J. Agric. Food Chem., 51, 1494-1499.
[Warchol 2002] Warchol, M.; Perrin, S.; Grill, J.P.; Schneider, F. Characterization of a purified beta-fructofuranosidase from Bifidobacterium infantis ATCC 15697 (2002), Lett. Appl. Microbiol., 35, 462-467.
[Rubio 2002] Rubio, M.C.; Runco, R.; Navarro, A.R. Invertase from a strain of Rhodotorula glutinis (2002), Phytochemistry, 61, 605-609.
[Hashizume 2003] Hashizume, H.; Tanase, K.; Shiratake, K.; Mori, H.; Yamaki, S. Purification and characterization of two soluble acid invertase isozymes from Japanese pear fruit (2003), Phytochemistry, 63, 125-129.
[Win 2004] Win, T.T.; Isono, N.; Kusnadi, Y.; Watanabe, K.; Obae, K.; Ito, H.; Matsui, H. Enzymatic synthesis of two novel non-reducing oligosaccharides using transfructosylation activity with beta-fructofuranosidase from Arthrobacter globiformis (2004), Biotechnol. Lett., 26, 499-503.
[Abdou 2004] Abdou, H.M. Purification and properties of invertase from Portulaca oleracea plant (2004), Egypt. J. Biotechnol., 16, 317-330.
[Liu 2006] Liu, C.; Huang, L.; Chang, C.; Sung, H. Purification and characterization of soluble invertases from suspension-cultured bamboo (Bambusa edulis) cells (2006), Food Chem., 96, 621-631.
[Hsieh 2006] Hsieh, C.W.; Liu, L.K.; Yeh, S.H.; Chen, C.F.; Lin, H.I.; Sung, H.Y.; Wang, A.Y. Molecular cloning and functional identification of invertase isozymes from green bamboo Bambusa oldhamii (2006), J. Agric. Food Chem., 54, 3101-3107.
[Pan 2005a] Pan, Q.; Zou, K.; Peng, C.; Wang, X.; Zhang, D. Purification, biochemical and immunological characterization of acid invertases from apple fruit (2005), J. Integr. Plant Biol., 47, 50-59.
[Janer 2004] Janer, C.; Rohr, L.M.; Pelaez, C.; Laloi, M.; Cleusix, V.; Requena, T.; Meile, L. Hydrolysis of oligofructoses by the recombinant beta-fructofuranosidase from Bifidobacterium lactis (2004), Syst. Appl. Microbiol., 27, 279-285.
[Roitsch 2004] Roitsch, T.; Gonzalez, M.C. Function and regulation of plant invertases: sweet sensations (2004), Trends Plant Sci., 9, 606-613.
[Mirzarakhmetova 2006] Mirzarakhmetova, D.T.; Rakhimov, M.M.; Abdurazakova, S.K.; Akhmedova, Z.R. Enzymatic conversion of invertase substrates in a water-organic medium (2006), Appl. Biochem. Microbiol., 42, 150-155.
[Guimaraes 2007] Guimaraes, L.H.; Terenzi, H.F.; Polizeli, M.d.; Jorge, J.A. Production and characterization of a thermostable extracellular beta-D-fructofuranosidase produced by Aspergillus ochraceus with agroindustrial residues as carbon sources (2007), Enzyme Microb. Technol., 42, 52-57.
[Goosen 2007] Goosen, C.; Yuan, X.L.; van Munster, J.M.; Ram, A.F.; van der Maarel, M.J.; Dijkhuizen, L. Molecular and biochemical characterization of a novel intracellular invertase from Aspergillus niger with transfructosylating activity (2007), Eukaryot. Cell, 6, 674-681.
[Bhatti 2006] Bhatti, H.N.; Asgher, M.; Abbas, A.; Nawaz, R.; Sheikh, M.A. Studies on kinetics and thermostability of a novel acid invertase from Fusarium solani (2006), J. Agric. Food Chem., 54, 4617-4623.
[Yoshikawa 2007] Yoshikawa, J.; Amachi, S.; Shinoyama, H.; Fujii, T. Purification and some properties of beta-fructofuranosidase I formed by Aureobasidium pullulans DSM 2404 (2007), J. Biosci. Bioeng., 103, 491-493.
[Alvaro-Benito 2007] Alvaro-Benito, M.; de Abreu, M.; Fernandez-Arrojo, L.; Plou, F.J.; Jimenez-Barbero, J.; Ballesteros, A.; Polaina, J.; Fernandez-Lobato, M. Characterization of a beta-fructofuranosidase from Schwanniomyces occidentalis with transfructosylating activity yielding the prebiotic 6-kestose (2007), J. Biotechnol., 132, 75-81.
[Wang 2006] Wang, L.; Zhou, H. ISOLATION AND IDENTIFICATION OF A NOVEL ASPERGILLUS JAPONICUS JN19 PRODUCING ?-FRUCTOFURANOSIDASE AND CHARACTERIZATION OF THE ENZYME (2006), J. Food Biochem., 30, 641-658.
[Voegele 2006] Voegele, R.T.; Wirsel, S.; Moell, U.; Lechner, M.; Mendgen, K. Cloning and characterization of a novel invertase from the obligate biotroph Uromyces fabae and analysis of expression patterns of host and pathogen invertases in the course of infection (2006), Mol. Plant Microbe Interact., 19, 625-634.
[Jegou 2009] Jegou, S.; Conreux, A.; Villaume, S.; Hovasse, A.; Schaeffer, C.; Cilindre, C.; Van Dorsselaer, A.; Jeandet, P. One step purification of the grape vacuolar invertase (2009), Anal. Chim. Acta, 638, 75-78.
[Linde 2009] Linde, D.; Macias, I.; Fernandez-Arrojo, L.; Plou, F.J.; Jimenez, A.; Fernandez-Lobato, M. Molecular and biochemical characterization of a beta-fructofuranosidase from Xanthophyllomyces dendrorhous (2009), Appl. Environ. Microbiol., 75, 1065-1073.
[Reca 2008] Reca, I.B.; Brutus, A.; DAvino, R.; Villard, C.; Bellincampi, D.; Giardina, T. Molecular cloning, expression and characterization of a novel apoplastic invertase inhibitor from tomato (Solanum lycopersicum) and its use to purify a vacuolar invertase (2008), Biochimie, 90, 1611-1623.
[Chaouachi 2008] Chaouachi, M.; El Malki, R.; Berard, A.; Romaniuk, M.; Laval, V.; Brunel, D.; Bertheau, Y. Development of a real-time PCR method for the differential detection and quantification of four solanaceae in GMO analysis: potato (Solanum tuberosum), tomato (Solanum lycopersicum), eggplant (Solanum melongena), and pepper (Capsicum annuum) (2008), J. Agric. Food Chem., 56, 1818-1828.
[Vallejo-Becerra 2008] Vallejo-Becerra, V.; Vasquez-Bahena, J.M.; Santiago-Hernandez, J.A.; Hidalgo-Lara, M.E. Immobilization of the recombinant invertase INVB from Zymomonas mobilis on Nylon-6 (2008), J. Ind. Microbiol. Biotechnol., 35, 1289-1295.
[Chen 2009] Chen, T.H.; Huang, Y.C.; Yang, C.S.; Yang, C.C.; Wang, A.Y.; Sung, H.Y. Insights into the catalytic properties of bamboo vacuolar invertase through mutational analysis of active site residues (2009), Phytochemistry, 70, 25-31.
[Hussain 2009] Hussain, A.; Rashid, M.H.; Perveen, R.; Ashraf, M. Purification, kinetic and thermodynamic characterization of soluble acid invertase from sugarcane (Saccharum officinarum L.) (2009), Plant Physiol. Biochem., 47, 188-194.
[Jia 2008] Jia, L.; Zhang, B.; Mao, C.; Li, J.; Wu, Y.; Wu, P.; Wu, Z. OsCYT-INV1 for alkaline/neutral invertase is involved in root cell development and reproductivity in rice (Oryza sativa L.) (2008), Planta, 228, 51-59.
[Polo 2009] Polo, A.; Alvaro-Benito, M.; Fernandez-Lobato, M.; Sanz-Aparicio, J. Crystallization and preliminary X-ray diffraction analysis of the fructofuranosidase from Schwanniomyces occidentalis (2009), Acta Crystallogr. Sect. F, 65, 1162-1165.
[Omori 2010] Omori, T.; Ueno, K.; Muramatsu, K.; Kikuchi, M.; Onodera, S.; Shiomi, N. Characterization of recombinant beta-fructofuranosidase from Bifidobacterium adolescentis G1 (2010), Chem. Cent. J., 4, 09.
[Dipasquale 2009] Dipasquale, L.; Gambacorta, A.; Siciliano, R.A.; Mazzeo, M.F.; Lama, L. Purification and biochemical characterization of a native invertase from the hydrogen-producing Thermotoga neapolitana (DSM 4359) (2009), Extremophiles, 13, 345-354.
[Andjelkovic 2010] Andjelkovic, U.; Picuric, S.; Vujcic, Z. Purification and characterisation of Saccharomyces cerevisiae external invertase isoforms (2010), Food Chem., 120, 799-804.
[Andjelkovic 2012] Andjelkovic, U.; Theisgen, S.; Scheidt, H.A.; Petkovic, M.; Huster, D.; Vujcic, Z. The thermal stability of the external invertase isoforms from Saccharomyces cerevisiae correlates with the surface charge density (2012), Biochimie, 94, 510-515.
[Bujacz 2011] Bujacz, A.; Jedrzejczak-Krzepkowska, M.; Bielecki, S.; Redzynia, I.; Bujacz, G. Crystal structures of the apo form of beta-fructofuranosidase from Bifidobacterium longum and its complex with fructose (2011), FEBS J., 278, 1728-1744.
[Kim 2011] Kim, D.; Lee, G.; Chang, M.; Park, J.; Chung, Y.; Lee, S.; Lee, T.K. Purification and biochemical characterization of insoluble acid invertase (INAC-INV) from pea seedlings (2011), J. Agric. Food Chem., 59, 11228-11233.
[Kim 2010] Kim, D.; Park, S.Y.; Chung, Y.; Park, J.; Lee, S.; Lee, T.K. Biochemical characterization of soluble acid and alkaline invertases from shoots of etiolated pea seedlings (2010), J. Integr. Plant Biol., 52, 536-548.
[Du 2010] Du, L.; Pang, H.; Hu, Y.; Wei, Y.; Huang, R. Expression and characterization in E. coli of a neutral invertase from a metagenomic library (2010), World J. Microbiol. Biotechnol., 26, 419-428.
[Giraldo 2012] Giraldo, M.; da Silva, T.; Salvato, F.; Terenzi, H.; Jorge, J.; Guimaraes, L. Thermostable invertases from Paecylomyces variotii produced under submerged and solid-state fermentation using agroindustrial residues (2012), World J. Microbiol. Biotechnol., 28, 463.
[Cortes-Romero 2012] Cortes-Romero, C.; Martinez-Hernandez, A.; Mellado-Mojica, E.; Lopez, M.G.; Simpson, J. Molecular and functional characterization of novel fructosyltransferases and invertases from Agave tequilana (2012), PLoS ONE, 7, e35878.
[Kumari 2013] Kumari, V.; Das, N. Vacuolar invertases in potato (Solanum tuberosum L.): Molecular cloning, characterization, sequence comparison, and analysis of gene expression in the cultivars (2013), Acta Physiol. Plant., 35, 2055-2068.
[Wang 2013a] Wang, S.A.; Li, F.L. Invertase SUC2 Is the key hydrolase for inulin degradation in Saccharomyces cerevisiae (2013), Appl. Environ. Microbiol., 79, 403-406.
[Tauzin 2014] Tauzin, A.S.; Sulzenbacher, G.; Lafond, M.; Desseaux, V.; Reca, I.B.; Perrier, J.; Bellincampi, D.; Fourquet, P.; Leveque, C.; Giardina, T. Functional characterization of a vacuolar invertase from Solanum lycopersicum: post-translational regulation by N-glycosylation and a proteinaceous inhibitor (2014), Biochimie, 101, 39-49.
[Khandekar 2014] Khandekar, D.C.; Palai, T.; Agarwal, A.; Bhattacharya, P.K. Kinetics of sucrose conversion to fructo-oligosaccharides using enzyme (invertase) under free condition (2014), Bioprocess Biosyst. Eng., 37, 2529-2537.
[Sainz-Polo 2013] Sainz-Polo, M.A.; Ramirez-Escudero, M.; Lafraya, A.; Gonzalez, B.; Marin-Navarro, J.; Polaina, J.; Sanz-Aparicio, J. Three-dimensional structure of Saccharomyces invertase: role of a non-catalytic domain in oligomerization and substrate specificity (2013), J. Biol. Chem., 288, 9755-9766.
[Li 2012] Li, Z.; Palmer, W.; Martin, A.; Wang, R.; Rainsford, F.; Jin, Y.; Patrick, J.; Yang, Y.; Ruan, Y. High invertase activity in tomato reproductive organs correlates with enhanced sucrose import into, and heat tolerance of, young fruit (2012), J. Exp. Bot., 63, 1155-1166.
[Yao 2014] Yao, Y.; Wu, X.H.; Geng, M.T.; Li, R.M.; Liu, J.; Hu, X.W.; Guo, J.C. Cloning, 3D modeling and expression analysis of three vacuolar invertase genes from cassava (Manihot esculenta Crantz) (2014), Molecules, 19, 6228-6245.
[Du 2013] Du, L.; Pang, H.; Wang, Z.; Lu, J.; Wei, Y.; Huang, R. Characterization of an invertase with pH tolerance and truncation of its N-terminal to shift optimum activity toward neutral pH (2013), PLoS ONE, 8, e62306.
[Liao 2013] Liao, X.; Fang, W.; Lin, L.; Lu, H.L.; St Leger, R.J. Metarhizium robertsii produces an extracellular invertase (MrINV) that plays a pivotal role in rhizospheric interactions and root colonization (2013), PLoS ONE, 8, e78118.
[Giraldo 2014] Giraldo, M.A.; Goncalves, H.B.; Furriel, R.d.o.s..P.; Jorge, J.A.; Guimaraes, L.H. Characterization of the co-purified invertase and beta-glucosidase of a multifunctional extract from Aspergillus terreus (2014), World J. Microbiol. Biotechnol., 30, 1501-1510.
[Liu 2015] Liu, C.; Xu, Z.; Cai, S.; Zhang, L.; Xiong, Z. cDNA cloning, heterologous expression and characterization of a cell wall invertase from copper tolerant population of Elsholtzia haichowensis (2015), Biologia, 70, 1063-1069 .
[Perez de los Santos 2016] Perez de los Santos, A.I.; Cayetano-Cruz, M.; Gutierrez-Anton, M.; Santiago-Hernandez, A.; Plascencia-Espinosa, M.; Farres, A.; Hidalgo-Lara, M.E. Improvement of catalytical properties of two invertases highly tolerant to sucrose after expression in Pichia pastoris. Effect of glycosylation on enzyme properties (2016), Enzyme Microb. Technol., 83, 48-56 .
[Guo 2018] Guo, P.C.; Wang, Q.; Wang, Z.; Dong, Z.; He, H.; Zhao, P. Biochemical characterization and functional analysis of invertase Bmsuc1 from silkworm, Bombyx mori (2018), Int. J. Biol. Macromol., 107, 2334-2341 .
[Li 2017b] Li, R.; Li, J.; Liao, X.; Wang, Y. Purification and characterisation of soluble acid invertase from mango fruits (2017), Int. J. Food Sci. Technol., 52, 906-915 .
[Sun 2016] Sun, Z.; Du, Y.; Yang, F.; Wang, X.; Wang, Y.; Li, H.; Li, R.; Tang, W.; Li, X. Identification of an active-site residue in invertase SUC2 by mass spectrometry-based proteomics and site-directed mutagenesis (2016), Int. J. Mass Spectrom., 409, 9-15 .
[Lincoln 2017] Lincoln, L.; More, S.S. Bacterial invertases Occurrence, production, biochemical characterization, and significance of transfructosylation (2017), J. Basic Microbiol., 57, 803-813 .
[de Almeida 2018a] de Almeida, M.; Guimaraes, V.; Falkoski, D.; de Camargo, B.; Fontes-Santana, G.; Maitan-Alfenas, G.; de Rezende, S. Purification and characterization of an invertase and a transfructosylase from Aspergillus terreus (2018), J. Food Biochem., 42, e12551.
[Xu 2015] Xu, Z.; Liu, C.; Cai, S.; Zhang, L.; Xiong, Z. Heterologous expression and comparative characterization of vacuolar invertases from Cu-tolerant and non-tolerant populations of Elsholtzia haichowensis (2015), Plant Cell Rep., 34, 1781-1790 .
[Barbosa 2018] Barbosa, P.M.G.; de Morais, T.P.; de Andrade Silva, C.A.; da Silva Santos, F.R.; Garcia, N.F.L.; Fonseca, G.G.; Leite, R.S.R.; da Paz, M.F. Biochemical characterization and evaluation of invertases produced from Saccharomyces cerevisiae CAT-1 and Rhodotorula mucilaginosa for the production of fructooligosaccharides (2018), Prep. Biochem. Biotechnol., 48, 506-513 .
[Nadeem 2015] Nadeem, H.; Rashid, M.; Siddique, M.; Azeem, F.; Muzammil, S.; Javed, M.; Ali, M.; Rasul, I.; Riaz, M. Microbial invertases A review on kinetics, thermodynamics, physiochemical properties (2015), Process Biochem., 50, 1202-1210 .
[de Almeida 2018b] de Almeida, M.; Guimaraes, V.; Falkoski, D.; de Camargo, B.; Fontes-Santana, G.; Maitan-Alfenas, G.; de Rezende, S. Purification and characterization of an invertase and a transfructosylase from Aspergillus terreus (2018), J. Food Biochem., 42, e12551 .